Glycine and Serine Metabolism in Escherichia coli HS
Subsystem of iEcHS_1320, a genome-scale metabolic model of Escherichia coli HS. It holds 14 reactions and 13 genes.

reaction | equation | compartment | EC | gene rule | PMID
DSERDHr: D-serine dehydrogenase | NADP+ + D-Serine <=> 2-Aminomalonate semialdehyde + H+ + NADPH | cytosol | - | EcHS_A1629 | -
LSERDHr: L-serine dehydrogenase | NADP+ + L-Serine <=> 2-Aminomalonate semialdehyde + H+ + NADPH | cytosol | 1.1.1.276 | EcHS_A1629 | -
GLYCK2: Glycerate kinase | ATP + (R)-Glycerate => D-Glycerate 2-phosphate + ADP + H+ | cytosol | 2.7.1.31, 2.7.1.165 | garK [EcHS_A3313] | -
MTRPOX: N-methyltryptophan oxidase | N-Methyltryptophan + H2O + O2 => Formaldehyde + Hydrogen peroxide + L-Tryptophan | cytosol | 1.5.3.2 | solA [EcHS_A1182] | -
PGCD: Phosphoglycerate dehydrogenase | 3-Phospho-D-glycerate + NAD+ => 3-Phosphohydroxypyruvate + H+ + NADH | cytosol | 1.1.1.95 | serA [EcHS_A3071] | -
PSERT: Phosphoserine transaminase | 3-Phosphohydroxypyruvate + L-Glutamate => 2-Oxoglutarate + O-Phospho-L-serine | cytosol | 2.6.1.52 | serC [EcHS_A1013] | -
PSP_L: Phosphoserine phosphatase (L-serine) | H2O + O-Phospho-L-serine => Phosphate + L-Serine | cytosol | 3.1.3.3 | serB [EcHS_A4623] | -
GHMT2r: Glycine hydroxymethyltransferase, reversible | L-Serine + 5,6,7,8-Tetrahydrofolate <=> Glycine + H2O + 5,10-Methylenetetrahydrofolate | cytosol | 2.1.2.1 | glyA [EcHS_A2704] | -
GLYAT: Glycine C-acetyltransferase | Acetyl-CoA + Glycine <=> L-2-Amino-3-oxobutanoate + CoA | cytosol | 2.3.1.29, 2.3.1.37 | kbl [EcHS_A3829] | -
SERD_L: L-serine deaminase | L-Serine => Ammonium + Pyruvate | cytosol | 4.3.1.15, 4.3.1.19, 4.3.1.17 | sdaA2 [EcHS_A1904] or tnaA [EcHS_A3922] | -
PSP_Lpp: Phospho-L-serine phosphatase (periplasmic) | H2O + O-Phospho-L-serine => Phosphate + L-Serine | periplasm | 3.1.3.3 | aphA | -
THRD: L-threonine dehydrogenase | NAD+ + L-Threonine => L-2-Amino-3-oxobutanoate + H+ + NADH | cytosol | 1.1.1.103 | tdh [EcHS_A3828] | -
SARCOX: Sarcosine oxidase | H2O + O2 + Sarcosine => Formaldehyde + Glycine + Hydrogen peroxide | cytosol | 1.5.3.1 | solA [EcHS_A1182] | -
SERD_D: D-serine deaminase | D-Serine => Ammonium + Pyruvate | cytosol | 4.3.1.18 | dsdA [EcHS_A2503] | -

Genes: EcHS_A1629, glyA, kbl, garK, solA, serA, serC, serB, aphA, tdh, dsdA, sdaA2, tnaA